Curated chemical-gene interactions, Comparative Toxicogenomics Database
Organism: Rattus norvegicus

The compound results in increased expression of protein:
- Acta2, Bax, Gpt, Il1b, Il6, Nox1, Smad3, Tgfb1, Tnf (PMID 32729338)

The compound results in decreased expression of protein:
- Bcl2, Smad7 (PMID 32729338)

The compound results in increased activity of protein:
- Casp3, Casp9 (PMID 32729338)

The compound results in increased expression of mRNA:
- Smad3, Tgfb1 (PMID 32729338)

Interactions in context:
- [Caffeine co-treated with the compound] results in increased cleavage of CASP3 protein (PMID 15537744)
- [Caffeine co-treated with the compound] results in increased phosphorylation of H2AX protein (PMID 15537744)

Effects on cell and tissue processes:
- the compound results in increased apoptotic process, in Liver (PMID 32729338)
- [the compound results in increased detection of oxidative stress] which results in decreased glutathione peroxidase activity, in Liver (PMID 32729338)
- [the compound results in increased detection of oxidative stress] which results in decreased superoxide dismutase activity, in Liver (PMID 32729338)
- [the compound results in increased detection of oxidative stress] which results in increased abundance of Malondialdehyde, in Liver (PMID 32729338)
- the compound results in decreased glutathione peroxidase activity, in Liver (PMID 32729338)
- [Caffeine co-treated with the compound] results in increased glycerol transmembrane transport, in Adipocytes, Cells, Cultured (PMID 2307116)
- [[Caffeine co-treated with the compound] results in increased glycerol transmembrane transport] which results in increased secretion of Glycerol, in Adipocytes, Cells, Cultured (PMID 2307116)
- the compound results in increased inflammatory response, in Liver (PMID 32729338)
- [Caffeine co-treated with the compound] results in increased regulation of heart rate, in Cardiovascular System (PMID 15653753)
- the compound results in decreased superoxide dismutase activity, in Liver (PMID 32729338)

Compound: Ephedrine (MeSH D004809)
